vinyl bromide
Rattus norvegicus, Comparative Toxicogenomics Database, MeSH C003763

Vinyl bromide results in increased phosphorylation of protein:
- H2ax (PMID 37527026)

Vinyl bromide results in increased expression of protein:
- Mki67 (PMID 37527026)
